Organism: Pseudomonas fluorescens (strain ATCC BAA-477 / NRRL B-23932 / Pf-5)

Sub-pathway: L-histidine from 5-phospho-alpha-D-ribose 1-diphosphate
Step 1 of 9: ATP phosphoribosyltransferase, gene hisG (PFL_0928), UniProt Q4KI74, EC 2.4.2.17
  1-(5-phospho-beta-D-ribosyl)-ATP + diphosphate = 5-phospho-alpha-D-ribose 1-diphosphate + ATP [RHEA:18473]
  Location: Cytoplasm
  Evidence for the pathway: by sequence model
Step 1 of 9: ATP phosphoribosyltransferase regulatory subunit, gene hisZ (PFL_0570), UniProt Q4KJ69
  Location: Cytoplasm
  Function: Required for the first step of histidine biosynthesis. May allow the feedback regulation of ATP phosphoribosyltransferase activity by histidine.
  Evidence for the pathway: by sequence model
Step 2 of 9: Phosphoribosyl-ATP pyrophosphatase, gene hisE (PFL_0423), UniProt Q4KJL6, EC 3.6.1.31
  1-(5-phospho-beta-D-ribosyl)-ATP + H2O = 1-(5-phospho-beta-D-ribosyl)-5'-AMP + diphosphate + H(+) [RHEA:22828]
  Location: Cytoplasm
  Evidence for the pathway: by sequence model
Step 3 of 9: Phosphoribosyl-AMP cyclohydrolase 1, gene hisI1 (PFL_0424), UniProt Q4KJL5, EC 3.5.4.19
  1-(5-phospho-beta-D-ribosyl)-5'-AMP + H2O = 1-(5-phospho-beta-D-ribosyl)-5-[(5-phospho-beta-D-ribosylamino)methylideneamino]imidazole-4-carboxamide [RHEA:20049]
  Cofactors: Mg(2+), Zn(2+)
  Location: Cytoplasm
  Evidence for the pathway: by sequence model
Step 3 of 9: Phosphoribosyl-AMP cyclohydrolase 2, gene hisI2 (PFL_6181), UniProt Q4K3E4, EC 3.5.4.19
  1-(5-phospho-beta-D-ribosyl)-5'-AMP + H2O = 1-(5-phospho-beta-D-ribosyl)-5-[(5-phospho-beta-D-ribosylamino)methylideneamino]imidazole-4-carboxamide [RHEA:20049]
  Cofactors: Mg(2+), Zn(2+)
  Location: Cytoplasm
  Evidence for the pathway: by sequence model
Step 4 of 9: 1-(5-phosphoribosyl)-5-[(5-phosphoribosylamino)methylideneamino] imidazole-4-carboxamide isomerase, gene hisA (PFL_0364), UniProt Q4KJS5, EC 5.3.1.16
  1-(5-phospho-beta-D-ribosyl)-5-[(5-phospho-beta-D-ribosylamino)methylideneamino]imidazole-4-carboxamide = 5-[(5-phospho-1-deoxy-D-ribulos-1-ylimino)methylamino]-1-(5-phospho-beta-D-ribosyl)imidazole-4-carboxamide [RHEA:15469]
  Location: Cytoplasm
  Evidence for the pathway: by sequence model
Step 5 of 9: Imidazole glycerol phosphate synthase subunit HisF, gene hisF (PFL_0365), UniProt Q4KJS4, EC 4.3.2.10
  5-[(5-phospho-1-deoxy-D-ribulos-1-ylimino)methylamino]-1-(5-phospho-beta-D-ribosyl)imidazole-4-carboxamide + L-glutamine = D-erythro-1-(imidazol-4-yl)glycerol 3-phosphate + 5-amino-1-(5-phospho-beta-D-ribosyl)imidazole-4-carboxamide + L-glutamate + H(+) [RHEA:24793]
  Location: Cytoplasm
  Function: IGPS catalyzes the conversion of PRFAR and glutamine to IGP, AICAR and glutamate. The HisF subunit catalyzes the cyclization activity that produces IGP and AICAR from PRFAR using the ammonia provided by the HisH subunit.
  Evidence for the pathway: by sequence model
Step 5 of 9: Imidazole glycerol phosphate synthase subunit HisH, gene hisH (PFL_0362), UniProt Q4KJS7, EC 4.3.2.10, 3.5.1.2
  5-[(5-phospho-1-deoxy-D-ribulos-1-ylimino)methylamino]-1-(5-phospho-beta-D-ribosyl)imidazole-4-carboxamide + L-glutamine = D-erythro-1-(imidazol-4-yl)glycerol 3-phosphate + 5-amino-1-(5-phospho-beta-D-ribosyl)imidazole-4-carboxamide + L-glutamate + H(+) [RHEA:24793]
  L-glutamine + H2O = L-glutamate + NH4(+) [RHEA:15889]
  Location: Cytoplasm
  Evidence for the pathway: by sequence model
Step 6 of 9: Imidazoleglycerol-phosphate dehydratase, gene hisB (PFL_0361), UniProt Q4KJS8, EC 4.2.1.19
  D-erythro-1-(imidazol-4-yl)glycerol 3-phosphate = 3-(imidazol-4-yl)-2-oxopropyl phosphate + H2O [RHEA:11040]
  Location: Cytoplasm
  Evidence for the pathway: by sequence model
Step 7 of 9: Histidinol-phosphate aminotransferase 1, gene hisC1 (PFL_0930), UniProt Q4KI72, EC 2.6.1.9
  L-histidinol phosphate + 2-oxoglutarate = 3-(imidazol-4-yl)-2-oxopropyl phosphate + L-glutamate [RHEA:23744]
  Cofactors: pyridoxal 5'-phosphate
  Evidence for the pathway: by sequence model
Step 7 of 9: Histidinol-phosphate aminotransferase 2, gene hisC2 (PFL_4311), UniProt Q4K8N0, EC 2.6.1.9
  L-histidinol phosphate + 2-oxoglutarate = 3-(imidazol-4-yl)-2-oxopropyl phosphate + L-glutamate [RHEA:23744]
  Cofactors: pyridoxal 5'-phosphate
  Evidence for the pathway: by sequence model
Step 9 of 9: Histidinol dehydrogenase, gene hisD (PFL_0929), UniProt Q4KI73, EC 1.1.1.23
  L-histidinol + 2 NAD(+) + H2O = L-histidine + 2 NADH + 3 H(+) [RHEA:20641]
  Cofactors: Zn(2+)
  Evidence for the pathway: by sequence model

Pathway: L-histidine biosynthesis (amino-acid biosynthesis) in Pseudomonas fluorescens (strain ATCC BAA-477 / NRRL B-23932 / Pf-5).
